IFI44: pathway-derived functional interactions
Reactome functional interaction network. Organism: Homo sapiens.

- IFI44 inhibits (-) [inhibition] CHUK, IKBKB, IKBKG.
- IFI44 is functionally linked, without direction, to [same complex, same reaction, shared input] FKBP5.